Pathway analysis of network signaling of some of the identified proteins as represented in the ingenuity pathway analysis database
Protein signatures as potential surrogate biomarkers for stratification and prediction of treatment response in chronic myeloid leukemia patients. Ayodele A. Alaiya, et al. Int J Oncol. 2016 Sep;49(3):913-933. PMC4948960, F6

(A) Pathway analysis of network signaling of some of the identified proteins as represented in the ingenuity pathway analysis database. The analysis of the identified proteins is composed of 2 hematological disease related networks with over 100 associated molecules that were merged into one as shown above. The connections and the expression profiles of some of the identified proteins are as indicated. Red indicates an upregulated protein, and pink color is indicative of downregulation. A direct connection is by solid line and broken lines indicate an indirect interaction between different molecules. Other molecules outside the identified in this study are in grey color. (B) The functional characteristics and disease relatedness of some of the identified proteins were mapped in Ingenuity database. The majority of these molecules are located mostly in the plasma membrane, cytoplasm and extracellular space, while only a few are located in the nucleus. Some these molecules functions as enzymes, transporters, transcription regulator, or G-protein coupled receptor. Others act as kinases, peptidase or growth factor. Furthermore, some of these molecules as represented in multiple sub-signaling networks mostly regulate among others: Cell-To-Cell Signaling and Interaction, Hematological System Development and Function. Other implicated functional annotations include, aggregation of blood cells, coagulation, quantity of aggregate cells as well as quantity of granulocytes. [The network analysis was done and figure generated in ingenuity pathway analysis program (IPA v8.7)].

Text mining of the figure suggests these Homo sapiens genes: MEOX1, MXD4, CALML5, DUSP2, BRD8, CLIP2, MXD3, MNT, IGHG2, NFIB, ZFP36, RUNX1, MAPK14, SCARB1, CEBPA
